Phosphoribulokinase (Solyc08g076220.2, UniProt K4CMY9)

Organism: not recorded
EC: 2.7.1.19

Reactions catalysed
D-Ribulose 5-phosphate + Adenosine triphosphate => D-ribulose-1,5-bisphosphate + Adenosine 3',5'-diphosphate + 2 Hydrogen Ion